Nrf2 signaling pathway regulated by seaweed polysaccharides
A Critical Review of the Abilities, Determinants, and Possible Molecular Mechanisms of Seaweed Polysaccharides Antioxidants. Zhiwei Liu, et al. Int J Mol Sci. 2020 Oct;21(20):7774. PMC7589308, F1

Schematic representation of Nrf2 signaling pathway regulated by seaweed polysaccharides.

Text mining of the figure suggests these Homo sapiens genes: GSK3B, MAPK3, MAPK1, KEAP1, GPX1, GPX4, GPX7, GPX8, GPX2, GPX3, GPX5, GPX6
